# RNF145 protein (gene RNF145, UniProt A6QLT6, BMDBP02465)

Organism: Bos taurus
Type: enzyme
General function: Involved in protein binding

## Associated metabolites
Zinc